Curated lipid reactions of one Danio rerio enzyme (SwissLipids):

1. 1 O2 + 1 H+ + 1 cholesterol + 1 NADPH => 1 cholesta-5,7-dien-3beta-ol + 1 NADP+ + 2 H2O (RHEA:45025)

Together, these records describe nvd-Dr (Cholesterol 7-desaturase nvd, Q6DHJ3), Danio rerio.